Pathway: CTP biosynthesis via de novo pathway
Organism: Clostridium botulinum (strain Langeland / NCTC 10281 / Type F)

Class: Pyrimidine metabolism

Sub-pathway: UDP from UMP (UMPK route)
Step 1 of 1: Uridylate kinase, gene pyrH (CLI_2489), UniProt A7GG21, EC 2.7.4.22
  UMP + ATP = UDP + ADP [RHEA:24400]
  Regulation: Allosterically activated by GTP. Inhibited by UTP.
  Location: Cytoplasm
  Evidence for the pathway: by sequence model
